Curated chemical-gene interactions, Comparative Toxicogenomics Database
Organism: Rhipicephalus microplus

The compound results in decreased activity of protein:
- RDL (PMID 24365472)

Compound: fipronil (MeSH C082360)
